Relations of Homo sapiens HNRNPA1P2 in Comparative Toxicogenomics Database, through Pathway Commons

HNRNPA1P2 is affected by chloropicrin [PMID 26352163].